Curated chemical-gene interactions, Comparative Toxicogenomics Database
Organism: Electrophorus electricus

The compound results in decreased activity of protein:
- ACHE (PMID 12641435)

Compound: phosphorus chloride (MeSH C043693)
